Psme2: innate immunity interactions
Curated in InnateDB. Organism: Mus musculus.

- Irf8 interacts with Psme2 (physical association; Psme2 dna). chromatin immunoprecipitation array, macrophage, ascites, PMID 21731497
- Nfkb1 physically interacts with Psme2 (physical interaction; Psme2 dna). electrophoretic mobility supershift assay, dendritic cell, spleen, PMID 15944286
- Rela physically interacts with Psme2 (physical interaction; Psme2 dna). electrophoretic mobility supershift assay, dendritic cell, spleen, PMID 15944286
- Relb physically interacts with Psme2 (physical interaction; Psme2 dna). electrophoretic mobility supershift assay, dendritic cell, spleen, PMID 15944286